Protein C-terminal S-farnesyl-L-cysteine methyl ester (cpd12603) in ModelSEED biochemistry

formula C23H38N3O4R2S, charge 1, mass 453.0

KEGG C04748

Formed in:
- S-Adenosyl-L-methionine + Protein C-terminal S-farnesyl-L-cysteine <=> S-Adenosyl-homocysteine + Protein C-terminal S-farnesyl-L-cysteine methyl ester (rxn06710, EC 2.1.1.100)
- H+ + Methanol + Protein C-terminal S-farnesyl-L-cysteine <=> H2O + Protein C-terminal S-farnesyl-L-cysteine methyl ester (rxn16687, EC 3.1.1.-)
- Protein C-terminal S-farnesyl-L-cysteine methyl ester [inside] <=> Protein C-terminal S-farnesyl-L-cysteine methyl ester [outside] (rxn32639)
Consumed in:
- Protein C-terminal S-farnesyl-L-cysteine methyl ester <=> Farnesylcysteine (rxn16688)